# NAC073 regulon

Organism: Arabidopsis thaliana
Source: AGRIS AtRegNet

Activated targets (1):
- VND7 (AT1G71930), vascular related NAC-domain protein 7: direct, PMID 25265867

Targets with no stated sign (5):
- REV (AT5G60690), Homeobox-leucine zipper family protein / lipid-binding START domain-containing protein: direct, Taylor-Teeples et al. 2014, PMID 25533953
- RIC2 (AT1G27380), ROP-interactive CRIB motif-containing protein 2: direct, Taylor-Teeples et al. 2014, PMID 25533953
- KNAT7 (AT1G62990), homeobox knotted-like protein: direct, Taylor-Teeples et al. 2014, PMID 25533953
- CCoAOMT1 (AT4G34050), S-adenosyl-L-methionine-dependent methyltransferases superfamily protein: direct, Taylor-Teeples et al. 2014, PMID 25533953
- NAC083 (AT5G13180), NAC domain containing protein 83: direct, Taylor-Teeples et al. 2014, PMID 25533953

Regulator gene: AT4G28500, NAC domain containing protein 73
